Reaction: S-adenosyl-L-homocysteine (MNXM1102167) + Precorrin 4 (MNXM1368135) + 2 H(+) (MNXM1) = S-adenosyl-L-methionine (MNXM1363767) + Precorrin 3B (MNXM1367115)
Mass and charge balanced.

The same reaction in each source database:
- ModelSEED: S-Adenosyl-L-methionine + Precorrin 3B = S-Adenosyl-homocysteine + 2 H+ + Precorrin 4

Names: S-adenosyl-L-methionine:precorrin-3B C17-methyltransferase; CobJ; R05180; S-Adenosyl-L-methionine:precorrin-3B C17-methyltransferase; precorrin-3 methyltransferase; precorrin-3B C17-methyltransferase; precorrin-3B C(17)-methyltransferase
EC numbers: 2.1.1.131 (precorrin-3B C(17)-methyltransferase)
Source identifiers: ModelSEED rxn03513
MetaNetX MNXR198546
